Relations between molecules in a Homo sapiens pathway from Biofactoid.
The pairs below are inferred automatically from reactions and complexes. Any citations are for those, not for the pair itself.

USP10 changes the state of AXIN1.
AXIN1 interacts with USP10.

Genes (2): AXIN1, USP10

Pathway: USP10 strikes down β-catenin by dual-wielding deubiquitinase activity and phase separation potential.